Decrease, Mitochondrial membrane potential leads to Oxidative phosphorylation, decreased
Key event relationship 2094, AOP-Wiki
Upstream event: Decrease, Mitochondrial membrane potential
Downstream event: Oxidative phosphorylation, decreased

Part of:
- Excessive reactive oxygen species production leading to mortality (2) (AOP 328)
- Deposition of ionising energy leading to population decline via mitochondrial dysfunction (AOP 387)